MNXR206214: reaction in the MetaNetX namespace

Reaction: 2-Linoleoylglycerophosphocholine [side 1] + H(+) [side 2] + ADP [side 2] + phosphate [side 2] = 2-Linoleoylglycerophosphocholine [side 2] + ATP [side 2] + H2O [side 2]
Mass and charge balanced. Transport between compartments.

The same reaction in each source database:
- VMH PCHOL2LINL_HSABCt: Water [cytosol] + ATP [cytosol] + 2-Linoleoylglycerophosphocholine [cytosol] => h [cytosol] + ADP [cytosol] + hydrogenphosphate [cytosol] + 2-Linoleoylglycerophosphocholine [extracellular]
